MNXR173372: Tetrahydrofolyl-[Glu](n):L-glutamate gamma-ligase (ADP-forming)

Reaction: tetrahydrofolyl-poly(glutamic acid) macromolecule + ADP + phosphate = ATP + L-glutamate
Not balanced or not checked.
Compounds:
- tetrahydrofolyl-poly(glutamic acid) macromolecule (MNXM1103840; chebi:28624), C24H30N8O9, charge 0, SMILES NC1=NC2=C(NC(CNC3=CC=C(C(=O)NC(CCC(=O)NC(CCC(=O)O)C(=O)O)C(=O)O)C=C3)CN2)C(=O)N1
- ADP (MNXM40333; chebi:456216), C10H12N5O10P2, charge -3, SMILES NC1=NC=NC2=C1N=CN2[C@@H]1O[C@H](COP(=O)([O-])OP(=O)([O-])[O-])[C@@H](O)[C@H]1O
- phosphate (MNXM9; chebi:43474), HO4P, charge -2, SMILES [H]OP(=O)([O-])[O-]
- ATP (MNXM3; chebi:30616), C10H12N5O13P3, charge -4, SMILES NC1=NC=NC2=C1N=CN2[C@@H]1O[C@H](COP(=O)([O-])OP(=O)([O-])OP(=O)([O-])[O-])[C@@H](O)[C@H]1O
- L-glutamate (MNXM741173; chebi:29985), C5H8NO4, charge -1, SMILES [NH3+][C@@H](CCC(=O)[O-])C(=O)[O-]
EC numbers: 6.3.2.17 (tetrahydrofolate synthase)

The same reaction in each source database:
- ModelSEED rxn15454 (Tetrahydrofolyl-[Glu](n):L-glutamate gamma-ligase (ADP-forming); R04241): ATP + L-Glutamate = ADP + Phosphate + THF-L-glutamate
